Organism: Homo sapiens

Regulation collected from pathway and interaction resources:
1. FN1 (Fibronectin) activates [this complex] [Baccin2019, CellChatDB, CellPhoneDB, HPMR, ICELLNET, SIGNOR; PMID 16988024, 7559467, 7626807, 33731188, 15721307]
2. NPNT (Nephronectin) activates [this complex] [Baccin2019, SIGNOR; PMID 16988024, 22613833]
3. SPP1 (Osteopontin) acts on [this complex] [CellChatDB, Cellinker, ICELLNET; PMID 21907263, 9614184]
4. TNC (Tenascin) activates [this complex] [Baccin2019, CellChatDB, CellPhoneDB, SIGNOR; PMID 16988024, 7559467]
5. VTN (Vitronectin) activates [this complex] [Baccin2019, CellChatDB, Cellinker, ICELLNET, SIGNOR; PMID 16988024, 7559467]
6. DOK1 (Docking protein 1) inhibits [this complex] [SIGNOR; PMID 19118207]
7. ITGB1BP1 (Integrin beta-1-binding protein 1) inhibits [this complex] [SIGNOR; PMID 19118207]
8. TLN1 (Talin-1) activates [this complex] [SIGNOR; PMID 19118207]
9. Signalling regulators without a cited paper, each acts on [this complex]: FRAS1+FREM1+NPNT, FRAS1+FREM2+NPNT, TNN, TNR, TNXB [CellChatDB]

Intercellular roles and location: adhesion, cell surface, cell surface ligand, extracellular, matrix adhesion, plasma membrane, plasma membrane transmembrane, receptor, transmembrane

Target: ITGA8+ITGB1
Identifier: complex of P05556_P53708